OR2H1 (olfactory receptor, family 2, subfamily H, member 1)
Signalling relations curated in SPIKE. Organism: Homo sapiens.

- Member of: Olfactory receptors-F2 (family)